One-carbon enzyme systems serine hydroxymethyltransferase and glycine-cleavage complex

Organism: Plasmodium falciparum 3D7
Source: Malaria Parasite Metabolic Pathways (MPMP)

Roles in the map and the genes that fill them:
- 5-formyltetrahydrofolate cyclo-ligase (EC 6.3.3.2): PF3D7_1245000 (5-formyltetrahydrofolate cyclo-ligase, putative)
- AA carrier: PF3D7_1231400 (membrane protein icm1)
- Aminomethyltransferase (EC 2.1.2.10): PF3D7_1344000 (aminomethyltransferase, putative); PF3D7_1452200 (aminomethyltransferase, putative)
- Dihydrolipoamide dehydrogenase (EC 1.8.1.4): PF3D7_1232200 (dihydrolipoyl dehydrogenase, mitochondrial)
- Folate carrier: PF3D7_0811100 (mitochondrial carrier protein, putative)
- glycine cleavage system h protein: PF3D7_1132900 (glycine cleavage system H protein)
- H-protein-lipoyllysine: PF3D7_1132900 (glycine cleavage system H protein)
- Serine hydroxymethyltransferase (cytosol) (EC 2.1.2.1): PF3D7_1235600 (serine hydroxymethyltransferase)
- Serine hydroxymethyltransferase (mitochondriall) (EC 2.1.2.1): PF3D7_1456100 (serine hydroxymethyltransferase)

Category: Biochemistry > Cofactors & Other Substances
